LCP1: pathway-derived functional interactions
Reactome functional interaction network. Organism: Homo sapiens.

LCP1 is acted on by [expression control] AR, IRF4.